PERK arm of the unfolded protein response
The Role of Endoplasmic Reticulum Stress in Human Pathology. Scott A. Oakes, et al. Annu Rev Pathol. ;10:173-194. PMC5568783, F2

PERK arm of the unfolded protein response. PERK is an endoplasmic reticulum (ER) transmembrane protein that contains a single cytosolic kinase. When its luminal domains are dimerized in the presence of misfolded proteins, PERK phosphorylates eukaryotic translation initiation factor 2α (eIF2α). Phosphorylation inhibits eIF2α activity and hence slows down global protein translation, giving the cell extra time to attempt to fold the backlog of proteins already present in the ER lumen. In contrast, translation of the transcription factor ATF4 (activating transcription factor 4) is selectively upregulated when the amount of active eIF2α is limiting. ATF4 expression transcriptionally upregulates CHOP (C/EBP-homologous protein; also known as GADD153), which tips the ER toward homeostasis through induction of a number of corrective genes, including XBP1 and chaperones. Although a temporary pause in protein translation due to eIF2α phosphorylation can be beneficial for cells under ER stress, a protracted block in translation from sustained PERK signaling is incompatible with survival. Moreover, high levels of CHOP/GADD153 transcription factor can inhibit the expression of antiapoptotic BCL-2 to hasten cell death and upregulate proapoptotic BIM to trigger activation of the mitochondria-dependent apoptotic pathway. Modified with permission from Reference . Copyright © 2014 by Elsevier.

Text mining of the figure suggests these Homo sapiens genes: EIF2A, XBP1, BAX, BCL2
